Reaction: dTDP-3-dimethylamino-3,4,6-trideoxy-alpha-D-glucopyranose:10-deoxymethynolide 3-dimethylamino-4,6-dideoxy-alpha-D-glucosyltransferase
KEGG reaction R06460

Equation:
10-Deoxymethynolide + dTDP-D-desosamine <=> 10-Deoxymethymycin + dTDP

Compounds:
* dTDP (C00363, C10H16N2O11P2)
* dTDP-D-desosamine (C11911, C18H31N3O13P2)
* 10-Deoxymethynolide (C11993, C17H28O4)
* 10-Deoxymethymycin (C11994, C25H43NO6)

Substrate-product pairs:
* dTDP / dTDP-D-desosamine (RC00005)
* 10-Deoxymethynolide / 10-Deoxymethymycin (RC00049)

Pathways:
* Biosynthesis of 12-, 14- and 16-membered macrolides (map00522)
* Metabolic pathways (map01100)
* Biosynthesis of secondary metabolites (map01110)

Modules:
* Pikromycin/methymycin biosynthesis, methylmalonyl-CoA + malonyl-CoA => narbonolide/10-deoxymethynolide => pikromycin/methymycin (M00776)

Enzymes:
* 10-deoxymethynolide desosaminyltransferase (EC 2.4.1.277)

Orthologs:
* narbonolide/10-deoxymethynolide desosaminyltransferase (desVII, K16004)
* narbonolide/10-deoxymethynolide desosaminyltransferase auxiliary protein (desVIII, K16005)

Comment:
* glycosyl transferase,DesVII

Cross-references:
* RHEA: 31630
